Organism: Saccharomyces cerevisiae S288C
EC: 3.6.1.-, 3.6.1.77, 3.6.1.56
Location: Peroxisome
General function: Involved in hydrolase activity
Specific function: Coenzyme A diphosphatase which mediates the cleavage of CoA into 3',5'-ADP and 4'-phosphopantetheine. Has a strong preference for oxidized CoA disulfide (CoASSCoA) as substrate. May be required to remove potentially toxic oxidized CoA disulfide to maintain the capacity for beta-oxidation of fatty acids. Can degrade 8-oxo-dGTP in vitro; however, such activity may not be relevant in vivo

## Metabolites
8-Oxo-dGMP; 8-Oxo-dGTP; Pyrophosphate

## Gene Ontology
Function: metal ion binding; transition metal ion binding; hydrolase activity; magnesium ion binding; catalytic activity; hydrolase activity, acting on acid anhydrides; manganese ion binding; hydrolase activity, acting on acid anhydrides, in phosphorus-containing anhydrides; binding; ion binding; cation binding
Process: metabolic process; nitrogen compound metabolic process; cellular nitrogen compound metabolic process; nucleoside diphosphate metabolic process; nucleobase, nucleoside, nucleotide and nucleic acid metabolic process; nucleobase, nucleoside and nucleotide metabolic process; nucleoside phosphate metabolic process; nucleotide metabolic process

## References
PMID 9169871, PMID 17322287, PMID 10922370, PMID 14562106, PMID 15475388

Protein: Peroxisomal coenzyme A diphosphatase 1, peroxisomal (PCD1, YLR151C, UniProt Q12524)